5 reactions in ModelSEED biochemistry, ordered through shared intermediates.

1. Resorcinol,NADPH:oxogen oxidoreductase (2-hydroxylating) (rxn03563): NADPH + O2 + H+ + Resorcin => H2O + NADP + Hydroxyquinol. EC 1.14.13.219, 1.14.13.7
2. Benzene-1,2,4-triol:oxygen 1,2-oxidoreductase (decyclizing) (rxn02745): O2 + Hydroxyquinol => 2 H+ + Maleylacetate. EC 1.13.11.37
3. 3-oxoadipate:NAD+ oxidoreductase (rxn02141): NADH + H+ + Maleylacetate => NAD + 3-Oxoadipate. EC 1.3.1.32; dG'0 -15.5 +/- 0.4 kcal/mol (eQuilibrator)
4. maleylacetate reductase (rxn20159): 3-Oxoadipate + NAD-P-OR-NOP <=> H+ + Maleylacetate + NADH-P-OR-NOP. EC 1.3.1.32
5. 3-oxoadipate:NADP+ oxidoreductase (rxn02142): NADPH + H+ + Maleylacetate => NADP + 3-Oxoadipate. EC 1.3.1.32; dG'0 -15.5 +/- 0.4 kcal/mol (eQuilibrator)

The MetaCyc pathway above is resorcinol degradation.
Classes: Aromatic Compound Degradation; Degradation/Utilization/Assimilation